Pathway figure: PI3K-Akt signaling pathway by active ingredients in goji berries
Paper: The Medicinal Species of the Lycium Genus (Goji Berries) in East Asia: A Review of Its Effect on Cell Signal Transduction Pathways. Chenyu Jiang, et al. Plants (Basel). 2024 Jun;13(11). PMC11174690, F4
Automatic matches of the figure's words to Homo sapiens gene names (unchecked): BCL2, BAX, LBP, MTOR, PTEN, FOXO1, NLRP3

Caption: Regulation of PI3K-Akt signaling pathway by active ingredients in goji berries. MCL-1: Myeloid cell leukemia-1, Cyto c: Cytochrome c
